Organism: Sus scrofa
Source: miRTarBase
Content: experimentally tested microRNA to target interactions; genes are those of the organism named

Repressed targets with strong evidence (1):
- ID1 (inhibitor of DNA binding 1): Luciferase reporter assay, Western blotting, qRT-PCR; PMID 32992599

microRNA: ssc-miR-4334-5p
